Organism: Homo sapiens
Modification: phosphorylation

Substrates and sites (the sources may list a subunit or partner of the modifying enzyme):
AR: Ser516 [SIGNOR; PMID 21157430]
E2F1: Ser403 [HPRD, KEA, PhosphoSite, SIGNOR, Sparser, phosphoELM; PMID 10428966, 17050006]; Thr433 [HPRD, KEA, PhosphoSite, SIGNOR, phosphoELM; PMID 10428966]
ESR1: Ser118 [SIGNOR; PMID 10949034]
NR5A1: Ser203 [SIGNOR; PMID 17901130]
POLR2A: Ser1619 [SIGNOR; PMID 14662762, 24746699]; Ser1626 [SIGNOR; PMID 14662762, 24746699]; Ser1647 [SIGNOR; PMID 14662762, 24746699]; Ser1654 [SIGNOR; PMID 14662762, 24746699]; Ser1668 [SIGNOR; PMID 14662762, 24746699]; Ser1675 [SIGNOR; PMID 14662762, 24746699]; Ser1696 [SIGNOR; PMID 14662762, 24746699]; Ser1717 [SIGNOR; PMID 14662762, 24746699]; Ser1724 [SIGNOR; PMID 14662762, 24746699]; Ser1738 [SIGNOR; PMID 14662762, 24746699]; Ser1766 [SIGNOR; PMID 14662762, 24746699]; Ser1787 [SIGNOR; PMID 14662762, 24746699]; Ser1864 [SIGNOR; PMID 14662762, 24746699]; Ser1871 [SIGNOR; PMID 14662762, 24746699]; Ser1882 [SIGNOR; PMID 14662762, 24746699]; Ser1892 [SIGNOR; PMID 14662762, 24746699]; Ser1899 [SIGNOR; PMID 14662762, 24746699]; Ser1913 [SIGNOR; PMID 14662762, 24746699]; Ser1920 [SIGNOR; PMID 14662762, 24746699]; Ser1927 [SIGNOR; PMID 14662762, 24746699]; Ser1934 [SIGNOR; PMID 14662762, 24746699]; Ser1944 [SIGNOR; PMID 14662762, 24746699]; Ser1951 [SIGNOR; PMID 14662762, 24746699]
RARA: Ser77 [RLIMS-P, SIGNOR; PMID 11955452, 16275922, 9230306]

Enzyme: GTF2H1
Protein name: General transcription factor IIH subunit 1